# hsa-miR-3194-5p

Organism: Mus musculus
Source: miRTarBase
Content: experimentally tested microRNA to target interactions; genes are those of the organism named

Weak evidence from HITS-CLIP聽, PMID 24038734 (3):
- Ankrd69 (ankyrin repeat domain 69)
- Plcg2 (phospholipase C, gamma 2)
- Tmem127 (transmembrane protein 127)
